Drug: Bempegaldesleukin (USAN/INN)
KEGG drug D11669

Properties:
  Formula: C690H1113N177O203S6. (C19H16N2O4(C2H4O)2n)6
  Type: Peptide
  Sequence: PTSSSTKKTQ LQLEHLLLDL QMILNGINNY KNPKLTRMLT FKFYMPKKAT ELKHLQCLEE ELKPLEEVLN LAQSKNFHLR PRDLISNINV IVLELKGSET TFMCEYADET ATIVEFLNRW ITFSQSIIST LT

Efficacy:
  Antineoplastic

Targets:
  IL2RB (CD122)

Pathways of the targets:
  Cytokine-cytokine receptor interaction (hsa04060)
  Pathways in cancer (hsa05200)

Classification:
  Target-based classification of drugs > Signaling molecules and receptors > Cytokine receptors > Interleukin receptors > IL2RB (CD122)

Comment:
  for cancer immunotherapy
  peglyated interleukin 2

Cross-references:
  CAS: 1939126-74-5
  PubChem: 405226536
